Pathway figure: Quercetin inhibits gefitinib-activated cell death in NSCLC via regulating SHP2/ROS/AMPK/XBP-1/DJ-1 signaling pathway-mediated mitochondrial autophagy
Paper: Effect of quercetin on inhibiting gefitinib‑activated non‑small cell lung cancer‑induced cell pyroptosis in cardiomyocytes via modulating mitochondrial autophagy mediated by the SHP2/ROS/AMPK/XBP‑1/DJ‑1 signaling pathway. Jie Zhang, et al. Oncol Rep. 2025 May;53(5). PMC11976366, F6
Candidate Homo sapiens genes, from OCR of the figure and alias matching: CGAS, IRF3, NLRP3

Caption: Quercetin inhibits gefitinib-activated cell death in NSCLC via regulating SHP2/ROS/AMPK/XBP-1/DJ-1 signaling pathway-mediated mitochondrial autophagy. NSCLC, non-small cell lung cancer; SHP2, Src homology-2 domain-containing protein tyrosine phosphatase; ROS, reactive oxygen species; AMPK, AMP-activated protein kinase; GSDMD, gasdermin D; STING, stimulator of interferon genes; cGAS, cyclic GMP-AMP synthase; IRF3, interferon regulatory factor 3; mtDNA, mitochondrial DNA; ERS, endoplasmic reticulum stress
